ATP phosphoribosyltransferase
KEGG ortholog K00765
Symbol: hisG
EC: 2.4.2.17

## Reactions catalysed
  1-(5-Phospho-D-ribosyl)-ATP + Diphosphate <=> ATP + 5-Phospho-alpha-D-ribose 1-diphosphate (R01071)

## Pathways
  Histidine metabolism (map00340)
  Metabolic pathways (map01100)
  Biosynthesis of secondary metabolites (map01110)
  Biosynthesis of amino acids (map01230)

## Modules
  Histidine biosynthesis, PRPP => histidine (M00026)

## Functional classification
  Enzymes > 2. Transferases > 2.4  Glycosyltransferases > 2.4.2  Pentosyltransferases > 2.4.2.17  ATP phosphoribosyltransferase

## Genes in model organisms
  Saccharomyces cerevisiae (budding yeast): HIS1
  Arabidopsis thaliana (thale cress): ATP-PRT2, ATP-PRT1
  Escherichia coli K-12 MG1655: hisG
  Bacillus subtilis subsp. subtilis 168: hisG
  Schizosaccharomyces pombe (fission yeast): his1
  Oryza sativa japonica (Japanese rice): AtATP-PRT
  Mycobacterium tuberculosis H37Rv: hisG
  Pseudomonas aeruginosa PAO1: hisG
  Synechocystis sp. PCC 6803: hisG

## Cross-references
  COG: COG0040
  GO: 0003879

## References
  Carlomagno MS et al. Structure and function of the Salmonella typhimurium and Escherichia coli K-12 histidine operons. J Mol Biol 203:585-606 (1988) PMID:3062174
